Pathway figure: Mechanisms through which TLRs orchestrate pro‐tumour responses
Paper: Toll‐like receptors (TLRs): An old family of immune receptors with a new face in cancer pathogenesis. Yazdan Mokhtari, et al. J Cell Mol Med. 2021 Jan;25(2):639-651. PMC7812258, F2
Text mining of the figure suggests these Homo sapiens genes: TAM, IFNE, BCL2

Caption: The mechanisms through which TLRs orchestrate pro‐tumour responses. TLR stimulation activates the NF‐κB cascade, which in turn increases the transcription of inflammatory cytokines including IFN‐α, IL‐1 and IL‐6. Activation of the NF‐κB axis not only promotes anti‐apoptotic factors (Bcl‐XL, Bcl‐2, survivin) but also up‐regulates MMPs which are responsible for the degradation of extracellular matrix. Although TLR4 activation leads to the production of MMP2 and β1‐integrin overexpression, TLR9 stimulation enhances MMP13 level in breast cancer. As represented, increasing of PG‐E2 and COX‐2 by TLR2, TLR4 and TLR9 and phosphorylation of EGFR by TLR4 are the most important mechanisms in TLR‐mediated angiogenesis. Stimulation of TLRs in the tumour microenvironment can provoke tumour cells or tumour‐infiltrating cells to produce suppressor cytokines and chemokines which not only suppress immune cells but also attract more cells to tumour microenvironment—such as MDSC, TAMs and CAFs—to fulfil tumour needs. Finally, TLR downstream signalling can make tumour cells and tumour‐infiltrating cells to switch their metabolic pathway from oxidative phosphorylation to glycolysis
